WRNIP1 (Werner helicase interacting protein 1)
Signalling relations curated in SPIKE. Organism: Homo sapiens.

- Interacts with: RAD18 [PMID 19556710]; WRN (CHIP) [PMID 11301316]; UBC [PMID 18613717]; DNA Polymerase delta tetramer [PMID 15670210]